Phytochemicals From Vicia faba Beans as Ligands of the Aryl Hydrocarbon Receptor to Regulate Autoimmune Diseases
Phytochemicals From Vicia faba Beans as Ligands of the Aryl Hydrocarbon Receptor to Regulate Autoimmune Diseases. Luis Fernando Méndez-López, et al. Front Nutr. 2022;9:790440. PMC8931403, F2

The chemical composition of broad beans promotes induced T regulatory cells (iTregs) and improves microbiota dysbiosis. Broad beans are foods rich in flavonols, flavanols, isoflavones, chalcones, stilbenoids, jasmonates, alkaloids, and L-DOPA that structurally act as the ligands of the AhRL. Upon binding, the receptor is translocated into the nucleus affecting the gene expression of several cell types that include intestinal epithelial cells, dendritic cells (Dcell), and naïve T cells (nTcell). The expansion of iTregs can inhibit autoreactive effector T cells by cell contacts and the secretion of TGF-β, IL-10, granzyme, and perforin. In addition, broad beans restore dysbiosis and increase the production of short-chain fatty acids and microbiota components (LPS) to promote the expansion of Tregs mediated by the activation of the surface G protein (GPR) and toll-like receptors (TLR). Furthermore, according to our in silico screening, the epithelial and microbiome biotransformation of the evaluated phytochemicals present in broad beans leads to more AhR ligands. Overall, consumption of broad beans might benefit autoimmune patients beyond their nutritional value via the AhR pathway and bifidogenic effects.
